SNARE complex (Cplx3, Snap25, Stx1a, Stx3, Vamp2)
Organism: Rattus norvegicus
Source: CORUM 5.0

Subunits:
- Cplx3
- Snap25
- Stx1a
- Stx3
- Vamp2